fatty acid alpha-dioxygenase
EC 1.13.11.92
Class: Oxidoreductases > Acting on single donors with incorporation of molecular oxygen (oxygenases) > With incorporation of two atoms of oxygen
Systematic name: fatty acid:oxygen 2-oxidoreductase [(2R)-2-hydroperoxyfatty acid-forming]
Also called: DOX1 (gene name)

Reaction:
a fatty acid + O2 = a (2R)-2-hydroperoxyfatty acid

Reactions in KEGG:
Fatty acid + Oxygen <=> (2R)-2-Hydroperoxyfatty acid (R12771)
(9Z,12Z,15Z)-Octadecatrienoic acid + Oxygen <=> 2(R)-HPOT (R12775)

Substrates:
fatty acid; O2

Products:
(2R)-2-hydroperoxyfatty acid

Pathways:
alpha-Linolenic acid metabolism (map00592)
Biosynthesis of secondary metabolites (map01110)

Comment:
Contains heme. This plant enzyme catalyses the (2R)-hydroperoxidation of fatty acids. It differs from lipoxygenases and cyclooxygenases in that the oxygen addition does not target an unsaturated region in the fatty acid. In vitro the product undergoes spontaneous decarboxylation, resulting in formation of a chain-shortened aldehyde. In vivo the product may be reduced to a (2R)-2-hydroxyfatty acid. The enzyme, which is involved in responses to different abiotic and biotic stresses, has a wide substrate range that includes both saturated and unsaturated fatty acids.

Orthologs:
fatty acid alpha-dioxygenase (DOX, K10529): Arabidopsis ALPHA_DOX2, DOX1

History:
EC 1.13.11.92 created 2021

References:
Akakabe Y et al. Enantioselective alpha-hydroperoxylation of long-chain fatty acids with crude enzyme of marine green alga Ulva pertusa. Tetrahedron Lett 40:1137-1140 (1999)
Hamberg M et al. alpha-oxidation of fatty acids in higher plants. Identification of a pathogen-inducible oxygenase (piox) as an alpha-dioxygenase and biosynthesis of 2-hydroperoxylinolenic acid. J Biol Chem 274:24503-13 (1999) PMID:10455113
Saffert A et al. A dual function alpha-dioxygenase-peroxidase and NAD(+) oxidoreductase active enzyme from germinating pea rationalizing alpha-oxidation of fatty acids in plants. Plant Physiol 123:1545-52 (2000) PMID:10938370
Koeduka T et al. Catalytic properties of rice alpha-oxygenase. A comparison with mammalian prostaglandin H synthases. J Biol Chem 277:22648-55 (2002) PMID:11909851
Liu W et al. Characterization of the heme environment in Arabidopsis thaliana fatty acid alpha-dioxygenase-1. J Biol Chem 279:29805-15 (2004) PMID:15100225
Meisner AK et al. Fatty acid alpha-dioxygenase from Pisum sativum: temporal and spatial regulation during germination and plant development. J Plant Physiol 166:333-43 (2009) PMID:18760499
